Kinetic measurements of one enzymatic reaction
Pyrococcus furiosus: glyceraldehyde-3-phosphate dehydrogenase (ferredoxin) (EC 1.2.7.6).
  - forward direction; rate law Michaelis-Menten; pH 8.4, 70 °C; concentration(Oxidized ferredoxin) 1e-07 to 5e-05 M, concentration(D-Glyceraldehyde 3-phosphate) 0.0004 M, Km(Oxidized ferredoxin) 6e-06 M, Vmax 0.0015 mol s^-1 g^-1
  - forward direction; rate law Michaelis-Menten; pH 8.4, 70 °C; concentration(D-Glyceraldehyde 3-phosphate) 1e-05 to 0.0005 M, Vmax 0.0013 mol s^-1 g^-1, concentration(Oxidized ferredoxin) 0.0001 M, Km(D-Glyceraldehyde 3-phosphate) 2.8e-05 M

Reaction: D-Glyceraldehyde 3-phosphate + H2O + 2 Oxidized ferredoxin <-> 2 H+ + 2 Reduced ferredoxin + 3-Phospho-D-glycerate (SABIO-RK)